Tryptophan metabolism in Homo sapiens
Subsystem of Cardiac mitochondrion model, a genome-scale metabolic model of Homo sapiens. It holds 1 reaction.
The model file names no subsystems; reactions are grouped by the subsystem or pathway that their identifiers have in BiGG, VMH, KEGG or MetaCyc, so a group may be only a fragment of its pathway.

- 2 Acetyl-CoA → Acetoacetyl-CoA + CoA in the mitochondrion. Acetyl CoA C acetyltransferase  mitochondrial (EC 2.3.1.9), no gene assigned.